PA28gamma complex (Proteasome activator complex subunit 3, PSME3, UniProt P61289)

Organism: Homo sapiens

Function
Subunit of the 11S REG-gamma (also called PA28-gamma) proteasome regulator, a doughnut-shaped homoheptamer which associates with the proteasome. 11S REG-gamma activates the trypsin-like catalytic subunit of the proteasome but inhibits the chymotrypsin-like and postglutamyl-preferring (PGPH) subunits. Facilitates the MDM2-p53/TP53 interaction which promotes ubiquitination- and MDM2-dependent proteasomal degradation of p53/TP53, limiting its accumulation and resulting in inhibited apoptosis after DNA damage. May also be involved in cell cycle regulation.